MNXR188032: reaction in the MetaNetX namespace

Reaction: (9Z,12Z,15Z)-octadecatrienoyl-CoA (MNXM1104785) + 2 FERRICYTOCHROME-B5 (MNXM726595) + 2 H2O (WATER) = 2 FERROCYTOCHROME-B5 (MNXM726613) + O2 (MNXM735438) + (9Z,12Z)-octadecadienoyl-CoA (MNXM735506)
Not balanced or not checked.

The same reaction in each source database:
- ModelSEED rxn48490: O2 + 2 H+ + Linoleoyl-CoA + 2 FERROCYTOCHROME-B5 = 2 H2O + alpha-Linolenoyl-CoA + 2 FERRICYTOCHROME-B5
